Overactive Bladder Symptoms Within Nervous System: A Focus on Etiology
Overactive Bladder Symptoms Within Nervous System: A Focus on Etiology. Chuying Qin, et al. Front Physiol. 2021;12:747144. PMC8703002, F2

Mechanism of overactive bladder (OAB) symptoms caused by various nervous system diseases. Multiple sclerosis (MS) cause detrusor overactivity (DO) due to the suprapontine lesions, axonal loss, novel C-fiber-mediated voiding reflex, and reductions in central serotonergic activity and stress hormones. Neuromyelitis optica spectrum disorder (NMOSD) causes DO due to spinal cord injury (SCI). Parkinson’s disease (PD) causes DO due to the decline in nigrostriatal dopaminergic function, frontal lobe executive impairment and REM sleep behavior disorder, and the reduction of several inhibitory neurotransmitters in the brain. Multiple system atrophy (MSA) causes lesions in locus coeruleus, prefrontal-basal ganglia D1 dopaminergic pathway, cerebellum, raphe serotonergic pathway, and frontal cortex. SCI leads to DO due to the impaired communication between the cerebral and spinal circuits that coordinate bladder and urethra activities, suprasacral spinal cord lesions, and emergence of a capsaicin-sensitive C-fiber-mediated spinal micturition reflex caused by a reorganization of synaptic connections in the spinal cord. Peripheral neuropathy can also lead to DO. Dementia affecting the prefrontal cortex might also lead to altered central micturition circuit. Other nervous system diseases such as cerebral palsy, pituitary adenoma compressing the hypothalamus, skull base chordoma, traumatic brain injury, and cerebrovascular accident may. Both frontal cortex and hypothalamus are involved.
